MADD: pathway-derived functional interactions
Reactome functional interaction network. Organism: Homo sapiens.

- MADD acts on [activation] BID, CASP2, CASP8, FADD, MAP2K4, MAP4K4, SMPD1, SMPD3.
- MADD acts on [catalysis] CHM, CHML, GDI1, GDI2, MAP3K5, RAB27A, RAB3A.
- MADD is functionally linked, without direction, to [same complex, same reaction, shared input] TNF, TNFRSF1A.
- MADD is functionally linked, without direction, to [same complex, shared input] BIRC3, CDK4, CRADD, LTB, RIPK1, TRADD, TRAF2.
- MADD is functionally linked, without direction, to [same complex] PIDD1.
- MADD is functionally linked, without direction, to [same reaction] CTSD, NSMAF.
- MADD is functionally linked, without direction, to [shared input] BAG4.